Type: small molecule
Organism: Homo sapiens

Targets:
[this small molecule] up-regulates the activity of DOP1A-MON2, golgi-endosome traffic complex (complex) by binding. PMID 31324770
[this small molecule] up-regulates MAPK1 by chemical activation. PMID 20231899
[this small molecule] up-regulates MTOR by chemical activation. PMID 11729323
[this small molecule] up-regulates PIP5K1A by chemical activation. PMID 17245604
[this small molecule] up-regulates PRKCZ by chemical activation. PMID 12401205
[this small molecule] up-regulates RAC1 by chemical activation. PMID 18480413
[this small molecule] up-regulates SOS1 by chemical activation. PMID 17486115
[this small molecule] up-regulates the quantity of CDP-diacylglycerol(2-) (small molecule) as its precursor. PMID 25375833
[this small molecule] up-regulates the quantity of long-chain fatty acid anion (small molecule) as its precursor. PMID 22922100

Regulator: phosphatidic acid
Identifier: CHEBI:16337